Familial multinodular goiter
KEGG disease H02737
Category: Endocrine and metabolic disease

Multinodular goiter (MNG) is a common disorder characterized by a nodular enlargement of the thyroid gland. As opposed to toxic MNG, the non-toxic subtype does not result from an inflammatory or neoplastic process. Genetic defects may play a major role in the pathogenesis of familial non-toxic MNG. Some loci have been linked to familial MNG. Germline mutations in DICER1 have been identified as the cause of familial MNG with or without ovarian Sertoli-Leydig cell tumor. DICER1, a member of the RNaseIII family, is involved in the generation of microRNAs, that modulate gene expression at the posttranscriptional level.

Genes
- (MNG1) DICER1 (dicer 1, ribonuclease III)

Subgroups
- Multinodular goiter-1 with or without Sertoli-Leydig cell tumors (MNG1)

Classification
- Human diseases in ICD-11 classification > 05 Endocrine, nutritional or metabolic diseases > Endocrine diseases > Disorders of the thyroid gland or thyroid hormones system > 5A01  Nontoxic goitre

Cross-references
- ICD-11: 5A01.2
- MeSH: C562732
- OMIM: 138800

References
- Rio Frio T et al. DICER1 mutations in familial multinodular goiter with and without ovarian Sertoli-Leydig cell tumors. JAMA 305:68-77 (2011) doi:10.1001/jama.2010.1910
- Apellaniz-Ruiz M et al. Familial multinodular goiter and Sertoli-Leydig cell tumors associated with a large intragenic in-frame DICER1 deletion. Eur J Endocrinol 178:K11-K19 (2018) doi:10.1530/EJE-17-0904
- Takahashi T et al. A new locus for a dominant form of multinodular goiter on 3q26.1-q26.3. Biochem Biophys Res Commun 284:650-4 (2001) doi:10.1006/bbrc.2001.4998
- Capon F et al. Mapping a dominant form of multinodular goiter to chromosome Xp22. Am J Hum Genet 67:1004-7 (2000) doi:10.1086/303095
